Families of one transporter superfamily:

1.A.19 - The Type A Influenza Virus Matrix-2 Channel (M2-C) Family
1.A.58 - The Type B Influenza Virus Matrix Protein 2 (BM2-C) Family

Together, these records describe Influenza A/B Virus M2 Protein (M2) Superfamily (Transporter Classification Database).